Curated chemical-gene interactions, Comparative Toxicogenomics Database
Organism: Homo sapiens

Interactions in context:
- the compound inhibits the reaction [perhexiline maleate results in increased expression of ATF4 protein] (PMID 33309543)
- the compound inhibits the reaction [Lipopolysaccharides results in increased expression of CXCL8 protein] (PMID 21956143)
- the compound inhibits the reaction [perhexiline maleate results in increased expression of DDIT3 protein] (PMID 33309543)

Effects on cell and tissue processes:
- the compound inhibits the reaction [perhexiline maleate results in increased cell death], in Hep G2 Cells (PMID 33309543)
- [the compound co-treated with Oxaliplatin] results in decreased cell population proliferation, in Stomach, Cell Line, Tumor (PMID 19764996)
- the compound inhibits the reaction [perhexiline maleate results in increased cysteine-type endopeptidase activity], in Hep G2 Cells (PMID 33309543)
- [Benzoates analog results in increased susceptibility to the compound] which results in increased negative regulation of cell population proliferation, in Myeloid Cells, Cell Line, Tumor (PMID 29472718)
- the compound inhibits the reaction [cobaltous chloride results in increased positive regulation of apoptotic process], in Retinal Pigment Epithelium, Cell Line (PMID 24386346)

Compound: SB 239063 (MeSH C406525)
